Organism: Homo sapiens

Ligands in cell-cell communication lists:
CD40 (Tumor necrosis factor receptor superfamily member 5): listed by NicheNet v1, NicheNet v2; most lists have ligand and receptor the other way round

Receptor: CD40LG
Protein name: CD40 ligand